two-component response regulator KdpE (kdpE, PA1637)

Organism: Pseudomonas aeruginosa PAO1
Location: Cytoplasmic
General function: phosphorelay signal transduction system